# Pelp1 (proline, glutamic acid and leucine rich protein 1)

Organism: Mus musculus
Source: PhosphoSitePlus regulatory sites

Modified sites with a known effect (1):
- T751 phosphorylation: PVLAPSGtPPPSIPP | function: protein degradation | note: E2 has a protective effect of restoring the PELP1 levels by blocking GSK3B activation. | PMID 26627258

Protein type: Nuclear receptor co-regulator; Transcription, coactivator/corepressor
UniProt: Q9DBD5
